Relations of Homo sapiens RBMXL1 in PhosphoSitePlus, through Pathway Commons

RBMXL1 has its phosphorylation controlled by AURKB [PMID 18669648, 19664995, 20068231, 20164059, 21406692, 21983960 and 14 more].